RHEA:53164: N,1-diacyl-sn-glycero-3-phosphoethanolamine + H2O = an N-acylethanolamine + a 1-acyl-sn-glycero-3-phosphate + H(+)

Left side:
- N,1-diacyl-sn-glycero-3-phosphoethanolamine [N-acyllysophosphatidylethanolamine(1−)]: CHEBI:85216; formula C7H11NO8PR2, charge -1; SMILES *C(=O)NCCOP(=O)([O-])OC[C@H](O)COC([1*])=O
- H2O [water]: CHEBI:15377; formula H2O, charge 0; SMILES O
Right side:
- an N-acylethanolamine [N-acylethanolamine]: CHEBI:52640; formula C3H6NO2R, charge 0; SMILES *C(=O)NCCO
- a 1-acyl-sn-glycero-3-phosphate [1-acyl-sn-glycerol 3-phosphate(2−)]: CHEBI:57970; formula C4H6O7PR, charge -2; SMILES *C(=O)OC[C@@H](O)COP(=O)([O-])[O-]
- H(+) [hydron]: CHEBI:15378; formula H, charge 1; SMILES [H+]
Reaction SMILES (left to right): *C(=O)NCCOP(=O)([O-])OC[C@H](O)COC([1*])=O.[H]O[H]>>*C(=O)NCCO.*C(=O)OC[C@@H](O)COP(=O)([O-])[O-].[H+]
Status: approved, chemically balanced.
General form of 4 reaction(s):
- N-(5Z,8Z,11Z,14Z-eicosatetraenoyl)-1-(9Z-octadecenoyl)-sn-glycero-3-phosphoethanolamine + H2O = N-(5Z,8Z,11Z,14Z-eicosatetraenoyl)-ethanolamine + 1-(9Z-octadecenoyl)-sn-glycero-3-phosphate + H(+) (RHEA:45544)
- N,1-dihexadecanoyl-sn-glycero-3-phosphoethanolamine + H2O = N-hexadecanoylethanolamine + 1-hexadecanoyl-sn-glycero-3-phosphate + H(+) (RHEA:45592)
- N-hexadecanoyl-1-(9Z-octadecenoyl)-sn-glycero-3-phosphoethanolamine + H2O = N-hexadecanoylethanolamine + 1-(9Z-octadecenoyl)-sn-glycero-3-phosphate + H(+) (RHEA:53168)
- N,1-di-(9Z-octadecenoyl)-sn-glycero-3-phosphoethanolamine + H2O = N-(9Z-octadecenoyl) ethanolamine + 1-(9Z-octadecenoyl)-sn-glycero-3-phosphate + H(+) (RHEA:56460)

Enzymes curated in Swiss-Prot (5 proteins, 5 organisms):
- Mus musculus (Mouse): Napepld, N-acyl-phosphatidylethanolamine-hydrolyzing phospholipase D (Q8BH82; physiological direction left-to-right; experimental; PMID:14634025)
- Bos taurus (Bovine): NAPEPLD, N-acyl-phosphatidylethanolamine-hydrolyzing phospholipase D (Q58CN9; physiological direction left-to-right; by similarity)
- Homo sapiens (Human): NAPEPLD, N-acyl-phosphatidylethanolamine-hydrolyzing phospholipase D (Q6IQ20; physiological direction left-to-right; by similarity)
- Pongo abelii (Sumatran orangutan) (Pongo pygmaeus abelii): NAPEPLD, N-acyl-phosphatidylethanolamine-hydrolyzing phospholipase D (Q5RCU3; physiological direction left-to-right; by similarity)
- Rattus norvegicus (Rat): Napepld, N-acyl-phosphatidylethanolamine-hydrolyzing phospholipase D (Q769K2; physiological direction left-to-right; by similarity)

Literature: PMID:25596343
